Goldbeter1991 - Min Mit Oscil, Expl Inact (BioModels BIOMD0000000004)

Organism: Amphibia
Publication: PMID 1833774
Annotated as: KEGG hsa04110, GO:0000278, Reactome REACT_152

Goldbeter1991 - Min Mit Oscil, Expl Inact
This model represents the inactive forms of CDC-2 Kinase and Cyclin Protease as separate species, unlike the ODEs in the published paper, in which the equations for the inactive forms are substituted into the equations for the active forms using a mass conservation rule M+MI=1,X+XI=1. Mass is still conserved in this model through the explicit reactions M<->MI and X<->XI. The terms in the kinetic laws are identical to the corresponding terms in the kinetic laws in the published paper.
This model has been generated by MathSBML 2.4.6 (14-January-2005) 14-January-2005 18:37:35.503857.
This model is described in the article:
A minimal cascade model for the mitotic oscillator involving cyclin and cdc2 kinase.
Goldbeter A.
Proc. Natl. Acad. Sci. USA 1991 Oct; 88(20):9107-11
Abstract:
A minimal model for the mitotic oscillator is presented. The model, built on recent experimental advances, is based on the cascade of post-translational modification that modulates the activity of cdc2 kinase during the cell cycle. The model pertains to the situation encountered in early amphibian embryos, where the accumulation of cyclin suffices to trigger the onset of mitosis. In the first cycle ofthe bicyclic cascade model, cyclin promotes the activation of cdc2 kinase through reversible dephosphorylation, and in the second cycle, cdc2 kinase activates a cyclin protease by reversible phosphorylation. That cyclin activates cdc2 kinase while the kinase triggers the degradation of cyclin has suggested that oscillations may originate from such a negative feedback loop [Félix, M. A., Labbé, J. C., Dorée, M., Hunt, T. & Karsenti, E. (1990) Nature (London) 346, 379-382]. Thisconjecture is corroborated by the model, which indicates that sustained oscillations of the limit cycle type can arise in the cascade, provided that a threshold exists in the activation of cdc2 kinase by cyclin and in the activation of cyclinproteolysis by cdc2 kinase. The analysis shows how miototic oscillations may readily arise from time lags associated with these thresholds and from the delayed negative feedback provided by cdc2-induced cyclin degradation. A mechanism for theorigin of the thresholds is proposed in terms of the phenomenon of zero-order ultrasensitivity previously described for biochemical systems regulated by covalent modification.

Compartments: cell (size 1) GO:0005623

Species
- Cyclin: symbol C; initial 0.01; InterPro IPR006670
- Active CDC-2 Kinase: symbol M; initial 0.01; UniProt P24033 cdk1-b; UniProt P35567 cdk1-a
- Active Cyclin Protease: symbol X; initial 0.01
- Inactive CDC-2 Kinase: symbol MI; initial 0.99; UniProt P24033 cdk1-b; UniProt P35567 cdk1-a
- Inactive Cyclin Protease: symbol XI; initial 0.99

Reactions
1. creation of cyclin: (nothing) => Cyclin
   rate = cell * vi
   with vi = 0.025
   GO:0006412
2. default degradation of cyclin: Cyclin => (nothing)
   rate = C * cell * kd
   with kd = 0.01
   GO:0008054
3. cdc2 kinase triggered degration of cyclin: Cyclin => (nothing)
   modifier: Active Cyclin Protease (raises the rate)
   rate = C * cell * vd * X * (C + Kd)^(-1)
   with vd = 0.25, Kd = 0.02
   GO:0008054
4. activation of cdc2 kinase: Inactive CDC-2 Kinase => Active CDC-2 Kinase
   rate = cell * MI * V1 * (K1 + MI)^(-1)
   with K1 = 0.005
   EC 3.1.3.16, GO:0045737, GO:0006470
5. deactivation of cdc2 kinase: Active CDC-2 Kinase => Inactive CDC-2 Kinase
   rate = cell * M * V2 * (K2 + M)^(-1)
   with V2 = 1.5, K2 = 0.005
   EC 2.7.10.2, GO:0045736, GO:0006468
6. activation of cyclin protease: Inactive Cyclin Protease => Active Cyclin Protease
   rate = cell * V3 * XI * (K3 + XI)^(-1)
   with K3 = 0.005
7. deactivation of cyclin protease: Active Cyclin Protease => Inactive Cyclin Protease
   rate = cell * V4 * X * (K4 + X)^(-1)
   with K4 = 0.005, V4 = 0.5

Rules and equations
- V1 = C * VM1 * (C + Kc)^(-1)
- V3 = M * VM3

Parameters
VM1 = 3; VM3 = 1; Kc = 0.5